MNXR201423: reaction in the MetaNetX namespace

Reaction: 3-(2-aminophenyl)-3-oxopropanal (MNXM1373081) = quinolin-4-ol (MNXM4798) + H2O (WATER)
Mass and charge balanced.
Compounds:
- 3-(2-aminophenyl)-3-oxopropanal (MNXM1373081; chebi:180899), C9H9NO2, charge 0, SMILES NC1=CC=CC=C1C(=O)CC=O
- quinolin-4-ol (MNXM4798; chebi:15815), C9H7NO, charge 0, SMILES OC1=C2C=CC=CC2=NC=C1
- H2O (WATER; mnx:WATER), H2O, charge 0, SMILES [H]O[H]

The same reaction in each source database:
- Rhea 70291: 3-(2-aminophenyl)-3-oxopropanal = quinolin-4-ol + H2O
